Pathway figure: Advancements in Phosphodiesterase 5 Inhibitors: Unveiling Present and Future Perspectives
Paper: Advancements in Phosphodiesterase 5 Inhibitors: Unveiling Present and Future Perspectives. Ahmed K. ElHady, et al. Pharmaceuticals (Basel). 2023 Sep;16(9):1266. PMC10536424, F2
Automatic matches of the figure's words to Homo sapiens gene names (unchecked): SGCB, GUCY1A2, GUCY1A1, GUCY1B1, GUCY1B2, PDE5A, MTG1, NT5C2, PRKG1, ATP8A2, PAH

Caption: Approved clinical uses of PDE5 inhibitors. Nitric oxide (NO) is produced by neurons and endothelial cells. Inside smooth muscle cells, NO activates soluble guanylyl cyclase (sGC), promoting the conversion of guanosine triphosphate (GTP) to the second messenger cyclic guanosine monophosphate (cGMP). Thereafter, cGMP activates protein kinase G (PKG), whose phosphorylation mediates activities of various membrane channels/pumps, leading to decreased intracellular calcium levels resulting in smooth muscle relaxation (SMR). Phosphodiesterase 5 (PDE5) regulates cGMP levels by degrading it into inactive 5′ guanosine monophosphate (5′ GMP). PDE5-Is can thus enhance the cGMP/PKG pathway, boosting the relaxation of various smooth muscles. In the penis corpus cavernosum, SMR favors erection due to increased penile arterial inflow, and thus PDE5-Is are approved for the treatment of erectile dysfunction. In the lungs, PDE5-Is lead to vasodilation of pulmonary vasculature, which, along with other mechanisms, such as suppressed DNA synthesis and proliferation and enhanced apoptosis of pulmonary artery cells, increased endothelial progenitor cell number, and enhanced release of vasodilating adenosine triphosphate (ATP) from erythrocytes culminate in effectiveness in the treatment of pulmonary arterial hypertension (PAH). In the lower urinary tract (LUT), PDE5-Is mediate prostate and bladder SMR, vasodilation and increased LUT oxygen perfusion. In addition, PDE5-Is could suppress prostatitis, bladder afferent nerve activity and prostate stroma cell proliferation, and thus indicated in the treatment of LUT symptoms secondary to benign prostatic hyperplasia (BPH).
